NGF signalling
Organism: Mus musculus
Source: CellChatDB v2

Ligand -> receptor pairs (+ joins subunits):
1. Ngf -> Ngfr (secreted signaling; KEGG: mmu04060)
2. Klk1b4 -> Ngfr (secreted signaling; KEGG: mmu04060)

Ligand-side genes: Klk1b4 (Kallikrein 1-related peptidase-like b4); Ngf (Beta-nerve growth factor)
Receptor genes: Ngfr (Tumor necrosis factor receptor superfamily member 16)